Organism: Homo sapiens

Regulation collected from pathway and interaction resources:
- SYK (Tyrosine-protein kinase SYK) acts on [this gene product] [HINT, HPRD, HPRD-phos, Li2012, PhosphoPoint, PhosphoSite, iPTMnet, phosphoELM; PMID 10940905, 9830044, 9490415]
- CD300LB (CMRF35-like molecule 7) activates [this gene product] [InnateDB, SIGNOR; PMID 16920917, 20959446]
- LCK (Tyrosine-protein kinase Lck) activates [this gene product] [KEGG, NetworKIN, Reactome, Wang; PMID 17570479]
- PLXNA1 (Plexin-A1) acts on [this gene product] [Cellinker; PMID 16715077]
- SEMA6D (Semaphorin-6D) acts on [this gene product] [CellTalkDB, EMBRACE, Fantom5, Ramilowski2015, connectomeDB2020, iTALK, talklr; PMID 16715077]
- ZAP70 (Tyrosine-protein kinase ZAP-70) acts on [this gene product] [HPRD, PhosphoPoint; PMID 9490415]
- Signalling regulators without a cited paper, each activates [this gene product]: FYN [KEGG, Reactome, Wang]; PDCD1LG2 [Wang]; SLK, SYNM [KEGG]
- SPI1 (Transcription factor PU.1) induces transcription of [this gene product] [ARACNe-GTEx, ExTRI, PAZAR, RegNetwork, TRED, DoRothEA confidence A; PMID 17827340, 21421043]
- Phosphorylation at Tyr90 by SYK [HPRD, KEA; PMID 9490415]
- Phosphorylation at Tyr91 by SYK [HPRD, KEA, Li2012, PhosphoSite, phosphoELM; PMID 9490415]
- Phosphorylation at Tyr101 by SYK [HPRD, KEA; PMID 9490415]
- Phosphorylation at Tyr102 by SYK [HPRD, KEA, Li2012, PhosphoSite, phosphoELM; PMID 9490415]
- Phosphorylation at Tyr111 by SYK [HPRD; PMID 9490415]
- Binding partners, no direction known: KIR2DS2 [BioGRID, HPRD, KEGG; PMID 11169398, 9490415]; KLRC2 [InnateDB, SPIKE, Wang; PMID 15845448, 20890284, 19254476]; KLRC3 [HPRD, SPIKE, Wang; PMID 10201920, 19254476]; NCR2 [HINT, HPRD, KEGG, Wang; PMID 10049942, 14707061]; SIRPB1 [BioGRID, HPRD, NetPath, SPIKE; PMID 10604985, 10940905, 15085135]; SIRPB1 [BioGRID, HPRD, NetPath, SPIKE; PMID 10604985, 10940905, 15085135]; TREM2 [HINT, HPRD, InnateDB, IntAct, NetPath; PMID 11602640, 28490631, 12080485, 15085135]; [this gene product] [HINT, InnateDB, NetPath; PMID 15845448, 20890284, 25981043, 15085135]

Intercellular roles and location: adhesion, cell adhesion, cell surface, cell surface ligand, extracellular, intracellular, plasma membrane, plasma membrane transmembrane, transmembrane, transmembrane predicted
NetPath pathways: Receptor activator of nuclear factor kappa-B ligand (RANKL)

Target: TYROBP
Identifier: O43914
Protein name: TYRO protein tyrosine kinase-binding protein